Eps8l2: innate immunity interactions
Curated in InnateDB. Organism: Mus musculus.

- Eed physically associates with Eps8l2 (physical association). coimmunoprecipitation, stem cell, embryo, PMID 24457600